Ahr-Aip-Hsp90aa1-Hsp90ab1 complex
Organism: Mus musculus
Source: CORUM 5.0

Subunits:
Ahr
Aip
Hsp90aa1
Hsp90ab1